Compound: Baruol
KEGG compound C20200

## Properties
- Formula: C30H50O
- Exact mass: 426.3862
- Mol weight: 426.72

## Reactions
- (S)-2,3-Epoxysqualene <=> Baruol (R09917, EC 5.4.99.57)

## Pathways
- Sesquiterpenoid and triterpenoid biosynthesis (map00909)

## Cross-references
- PubChem: 163311943
